Molecular mechanism of tannins in regulating inflammation and immune response
Tannins as Therapeutic Agents for Ulcerative Colitis: Mechanisms and Prospects in Regulating Gut Inflammatory-Oxidative Homeostasis. Yanling Li, et al. Molecules. 2026 Apr;31(7). PMC13074390, F3

Schematic diagram of the molecular mechanism of tannins in regulating inflammation and immune response. The upper phospholipid bilayer represents the host cell plasma membrane, and the right phospholipid bilayer represents the microbial membrane (bacteria, viruses, parasites). Under pathogenic stimulation, macrophages are activated and release a variety of pro-inflammatory factors, which further trigger intracellular inflammatory signaling pathways, including PI3K/Akt/NF-κB, MAPK, and NLRP3 inflammasome, ultimately leading to severe inflammatory responses. Tannins serve as the key regulatory component to inhibit the activation of macrophages and the production of pro-inflammatory cytokines. Meanwhile, tannins directly act on microbial surface structures to reduce pathogenic stimulation. Through inhibiting multiple inflammatory signaling pathways, upregulating antioxidant enzymes and enhancing the expression of tight junction proteins, tannins effectively alleviate oxidative stress and inflammatory damage, maintain cellular barrier function, and finally exert significant anti-inflammatory and immunomodulatory effects. Arrow explanation: Downward arrows (↓) indicate downregulation or inhibition; upward arrows (↑) indicate upregulation or activation; solid arrows (→) represent activation/signaling

Candidate Homo sapiens genes, from OCR of the figure and alias matching: NLRP3, MAPK3, CAT, MUC2, MYD88, TLR4, TH
